alanylalanine
Mus musculus, Comparative Toxicogenomics Database, MeSH C002956

Effects on cell and tissue processes:
- [Glyphosate affects amino acid metabolic process] which results in increased abundance of alanylalanine, in Testis (PMID 37087751)
